# fluoroacetaldehyde:L-threonine aldehydetransferase
KEGG reaction R07247

Equation:
L-Threonine + Fluoroacetaldehyde <=> Acetaldehyde + 4-Fluoro-L-threonine

Compounds:
* Acetaldehyde (C00084, C2H4O)
* L-Threonine (C00188, C4H9NO3)
* Fluoroacetaldehyde (C15488, C2H3FO)
* 4-Fluoro-L-threonine (C15533, C4H8FNO3)

Substrate-product pairs:
* Acetaldehyde / L-Threonine (RC00372)
* Fluoroacetaldehyde / 4-Fluoro-L-threonine (RC00721)

Enzymes:
* fluorothreonine transaldolase (EC 2.2.1.8)

Cross-references:
* RHEA: 11751
